acetolactate synthase
Rhea reaction RHEA:25249

Enzyme classification: EC 2.2.1.6, acetolactate synthase
Equation: 2 pyruvate + H(+) = (2S)-2-acetolactate + CO2
Left side:
- 2 x pyruvate: CHEBI:15361; formula C3H3O3, charge -1; SMILES CC(=O)C(=O)[O-]
- H(+) [hydron]: CHEBI:15378; formula H, charge 1; SMILES [H+]
Right side:
- (2S)-2-acetolactate [(2S)-2-hydroxy-2-methyl-3-oxobutanoate]: CHEBI:58476; formula C5H7O4, charge -1; SMILES CC(=O)[C@](C)(O)C(=O)[O-]
- CO2 [carbon dioxide]: CHEBI:16526; formula CO2, charge 0; SMILES O=C=O
Reaction SMILES (left to right): CC(=O)C(=O)[O-].CC(=O)C(=O)[O-].[H+]>>CC(=O)[C@](C)(O)C(=O)[O-].O=C=O
Status: approved, chemically balanced.
Gene Ontology function: GO:0003984 acetolactate synthase activity
Cross-references: EcoCyc ACETOLACTSYN-RXN; MetaCyc ACETOLACTSYN-RXN; M-CSA M0289; KEGG R00226

Enzymes curated in Swiss-Prot (81 proteins, 47 organisms):
- Escherichia coli (strain K12): ilvI, Acetolactate synthase isozyme 3 large subunit (P00893); ilvH, Acetolactate synthase isozyme 3 small subunit (P00894); ilvB, Acetolactate synthase isozyme 1 large subunit (P08142); ilvN, Acetolactate synthase isozyme 1 small subunit (P0ADF8); ilvM, Acetolactate synthase isozyme 2 small subunit (P0ADG1); ilvG, Acetolactate synthase isozyme 2 large subunit (P0DP90; experimental; PMID:9581571)
- Mycobacterium tuberculosis (strain ATCC 25618 / H37Rv): ilvB2, Putative acetolactate synthase large subunit IlvB2 (O06335); ilvX, Putative acetolactate synthase large subunit IlvX (O53554); ilvG, Acetolactate synthase large subunit IlvG (P9WG39; experimental; PMID:20884690); ilvB1, Acetolactate synthase large subunit IlvB1 (P9WG41; experimental; PMID:20884690); ilvH, Putative acetolactate synthase small subunit (P9WKJ3)
- Saccharomyces cerevisiae (strain ATCC 204508 / S288c) (Baker's yeast): ILV2, Acetolactate synthase catalytic subunit, mitochondrial (P07342; physiological direction left-to-right; experimental; PMID:10213630)
- Aquifex aeolicus (strain VF5): ilvH, Acetolactate synthase small subunit (O67703)
- Arabidopsis thaliana (Mouse-ear cress): ALS, Acetolactate synthase, chloroplastic (P17597)
- Archaeoglobus fulgidus (strain ATCC 49558 / DSM 4304 / JCM 9628 / NBRC 100126 / VC-16): ilvH, Probable acetolactate synthase small subunit (O28555)
- Aspergillus candidus: cfoL, Acetolactate synthase catalytic subunit, mitochondrial (A0A2I2F2I5; physiological direction left-to-right; by similarity)
- Bacillus subtilis (strain 168): ilvB, Acetolactate synthase large subunit (P37251); ilvH, Acetolactate synthase small subunit (P37252); alsS, Acetolactate synthase (Q04789)
- Brassica napus (Rape): Acetolactate synthase 2, chloroplastic (P14874); Acetolactate synthase 1, chloroplastic (P27818); Acetolactate synthase 3, chloroplastic (P27819)
- Buchnera aphidicola subsp. Acyrthosiphon pisum (strain APS) (Acyrthosiphon pisum symbiotic bacterium): ilvH, Acetolactate synthase small subunit (P57320); ilvI, Acetolactate synthase large subunit (P57321)
- Buchnera aphidicola subsp. Baizongia pistaciae (strain Bp): ilvI, Acetolactate synthase large subunit (Q89AP7); ilvH, Acetolactate synthase small subunit (Q89AP8)
- Buchnera aphidicola subsp. Schizaphis graminum (strain Sg): ilvI, Acetolactate synthase large subunit (O85293); ilvH, Acetolactate synthase small subunit (O85294)
- Buchnera aphidicola subsp. Schlechtendalia chinensis: ilvI, Acetolactate synthase large subunit (Q9RQ65)
- Corynebacterium glutamicum (strain ATCC 13032 / DSM 20300 / JCM 1318 / BCRC 11384 / CCUG 27702 / LMG 3730 / NBRC 12168 / NCIMB 10025 / NRRL B-2784 / 534): ilvB, Acetolactate synthase large subunit (P42463)
- Cryptococcus deneoformans (strain JEC21 / ATCC MYA-565) (Cryptococcus neoformans var. neoformans serotype D): ILV2, Acetolactate synthase, mitochondrial (Q5KPJ5)
- Cryptococcus neoformans (strain H99 / ATCC 208821 / CBS 10515 / FGSC 9487) (Cryptococcus neoformans var. grubii serotype A): ILV2, Acetolactate synthase, mitochondrial (Q6SSJ3)
- Cyanidium caldarium (Red alga): ilvB, Acetolactate synthase large subunit (O19929); ilvH, Acetolactate synthase small subunit (Q9TLY1)
- Escherichia coli O157:H7: ilvN, Acetolactate synthase isozyme 1 small subunit (P0ADG0)
- Escherichia coli O6:H1 (strain CFT073 / ATCC 700928 / UPEC): ilvN, Acetolactate synthase isozyme 1 small subunit (P0ADF9); ilvM, Acetolactate synthase isozyme 2 small subunit (P0ADG2)
- Galdieria sulphuraria (Red alga): ilvH, Acetolactate synthase small subunit (Q9MS98)
- Guillardia theta (Cryptophyte) (Cryptomonas phi): ilvH, Acetolactate synthase small subunit (O78451); ilvB, Acetolactate synthase large subunit (O78518)
- Haemophilus influenzae (strain ATCC 51907 / DSM 11121 / KW20 / Rd): ilvH, Acetolactate synthase small subunit (P45260); ilvI, Acetolactate synthase large subunit (P45261)
- Klebsiella aerogenes (Enterobacter aerogenes): budB, Acetolactate synthase, catabolic (Q09129)
- Klebsiella pneumoniae: budB, Acetolactate synthase, catabolic (P27696)
- Klebsiella terrigena (Raoultella terrigena): budB, Acetolactate synthase, catabolic (Q04524)
- Lactococcus lactis subsp. lactis (strain IL1403) (Streptococcus lactis): ilvB, Acetolactate synthase large subunit (Q02137); ilvH, Acetolactate synthase small subunit (Q02140)
- Limnospira platensis (Arthrospira platensis): ilvY, Acetolactate synthase (P27868)
- Methanocaldococcus jannaschii (strain ATCC 43067 / DSM 2661 / JAL-1 / JCM 10045 / NBRC 100440) (Methanococcus jannaschii): ilvH, Probable acetolactate synthase small subunit (Q57625); ilvB, Probable acetolactate synthase large subunit (Q57725)
- Methanococcus aeolicus: ilvB, Probable acetolactate synthase large subunit (O08353)
- Methanothermobacter thermautotrophicus (strain ATCC 29096 / DSM 1053 / JCM 10044 / NBRC 100330 / Delta H) (Methanobacterium thermoautotrophicum): ilvH, Probable acetolactate synthase small subunit (O27492)
- Mycobacterium avium: ilvB, Acetolactate synthase (Q59498); ilvH, Acetolactate synthase small subunit (Q59499)
- Mycobacterium bovis (strain ATCC BAA-935 / AF2122/97): ilvB, Acetolactate synthase (P0A623); ilvH, Acetolactate synthase small subunit (P65162); ilvG, Probable acetolactate synthase (P66947)
- Mycobacterium leprae (strain TN): ilvB, Acetolactate synthase (O33112); ilvH, Acetolactate synthase small subunit (O33113)
- Mycobacterium tuberculosis (strain CDC 1551 / Oshkosh): ilvG, Acetolactate synthase large subunit IlvG (P9WG38); ilvB1, Acetolactate synthase large subunit IlvB1 (P9WG40); ilvH, Putative acetolactate synthase small subunit (P9WKJ2)
- Mycolicibacterium smegmatis (strain ATCC 700084 / mc(2)155) (Mycobacterium smegmatis): ilvH, Acetolactate synthase small subunit (A0QUX7)
- Nicotiana tabacum (Common tobacco): ALS SURB, Acetolactate synthase 2, chloroplastic (P09114); ALS SURA, Acetolactate synthase 1, chloroplastic (P09342)
- Oryza sativa subsp. japonica (Rice): ALS1, Acetolactate synthase 1, chloroplastic (Q6K2E8); ALS2, Probable acetolactate synthase 2, chloroplastic (Q7XKQ8)
- Parasynechococcus marenigrum (strain WH8102): ilvB, Acetolactate synthase large subunit (Q7U5G1)
- Porphyra purpurea (Red seaweed) (Ulva purpurea): ilvH, Acetolactate synthase small subunit (P51230); ilvB, Acetolactate synthase large subunit (P69683)
- Porphyra umbilicalis (Purple laver) (Red alga): ilvB, Acetolactate synthase large subunit (P69684)
- Pyropia yezoensis (Susabi-nori) (Porphyra yezoensis): ilvB, Acetolactate synthase large subunit (Q1XDF6); ilvH, Acetolactate synthase small subunit (Q1XDQ7)
- Salmonella typhimurium (strain LT2 / SGSC1412 / ATCC 700720): ilvH, Acetolactate synthase isozyme 3 small subunit (P21622); ilvI, Acetolactate synthase isozyme 3 large subunit (P40811)
- Schizosaccharomyces pombe (strain 972 / ATCC 24843) (Fission yeast): ilv1, Acetolactate synthase, mitochondrial (P36620)
- Shigella flexneri: ilvM, Acetolactate synthase isozyme 2 small subunit (P0ADG3)
- Synechocystis sp. (strain ATCC 27184 / PCC 6803 / Kazusa): ilvH, Acetolactate synthase small subunit (Q55141)
- Verticillium dahliae (strain VdLs.17 / ATCC MYA-4575 / FGSC 10137) (Verticillium wilt): ILV2, Acetolactate synthase catalytic subunit, mitochondrial (G2XCJ0; physiological direction left-to-right; by similarity)
- Zea mays (Maize): ALS1, Acetolactate synthase 1, chloroplastic (Q41768); ALS2, Acetolactate synthase 2, chloroplastic (Q41769)

Literature: PMID:3301814, PMID:5560406, PMID:5823101, PMID:14557277
